N,O-didesmethylvenlafaxine
organism not stated, Comparative Toxicogenomics Database, MeSH C434333

Interactions in context:
- [[CYP2D6 protein results in increased metabolism of Venlafaxine Hydrochloride] which results in increased abundance of Desvenlafaxine Succinate] which results in increased abundance of N,O-didesmethylvenlafaxine (PMID 21840145)
- [[CYP3A4 protein results in increased metabolism of Venlafaxine Hydrochloride] which results in increased abundance of N-desmethylvenlafaxine] which results in increased abundance of N,O-didesmethylvenlafaxine (PMID 21840145)
